EC 5.1.3.9: N-acylglucosamine-6-phosphate 2-epimerase

Reaction catalysed:
- an N-acyl-D-glucosamine 6-phosphate = an N-acyl-D-mannosamine 6-phosphate
Other names: acylglucosamine-6-phosphate 2-epimerase; acylglucosamine phosphate 2-epimerase; acylmannosamine phosphate 2-epimerase; N-acetylglucosmamine 6-phosphate 2-epimerase; N-acetylmannosamine-6-phosphate 2-epimerase
Comments:
- The enzyme found in bacteria accepts N-acetyl and N-glycoloyl derivatives.
Class: Isomerases (EC 5.-.-.-) > Racemases and epimerases (EC 5.1.-.-) > Acting on carbohydrates and derivatives (EC 5.1.3.-)
Rhea reactions: an N-acyl-D-glucosamine 6-phosphate = an N-acyl-D-mannosamine 6-phosphate (RHEA:23932); N-acetyl-D-glucosamine 6-phosphate = aldehydo-N-acetyl-D-mannosamine 6-phosphate (RHEA:25257)
Pathways recorded on its proteins:
- Amino-sugar metabolism; N-acetylneuraminate degradation; D-fructose 6-phosphate from N-acetylneuraminate (146)

Swiss-Prot proteins (144 in 140 organisms):
- Actinobacillus pleuropneumoniae serotype 3 (strain JL03): nanE (B0BSI0)
- Actinobacillus pleuropneumoniae serotype 5b (strain L20): nanE (A3N350)
- Actinobacillus pleuropneumoniae serotype 7 (strain AP76): nanE (B3GZ03)
- Aliivibrio fischeri (strain ATCC 700601 / ES114) (Vibrio fischeri): nanE (Q5E735)
- Borrelia garinii subsp. bavariensis (strain ATCC BAA-2496 / DSM 23469 / PBi) (Borreliella bavariensis): nanE (Q660M6)
- Borreliella afzelii (strain PKo) (Borrelia afzelii): nanE (Q0SMK9)
- Borreliella burgdorferi (strain ATCC 35210 / DSM 4680 / CIP 102532 / B31) (Borrelia burgdorferi): nanE (O51589)
- Borreliella burgdorferi (strain ZS7) (Borrelia burgdorferi): nanE (B7J2K0)
- Brucella melitensis biotype 1 (strain ATCC 23456 / CCUG 17765 / NCTC 10094 / 16M): nanEK (Q8YBP2)
- Brucella suis biovar 1 (strain 1330): nanEK (Q8FWN5)
- Caldanaerobacter subterraneus subsp. tengcongensis (strain DSM 15242 / JCM 11007 / NBRC 100824 / MB4) (Thermoanaerobacter tengcongensis): nanE (Q8R7I7)
- Clostridioides difficile (strain 630) (Peptoclostridium difficile): nanE (Q185B2)
- Clostridium perfringens (strain 13 / Type A): nanE (Q8XNZ3)
- Clostridium perfringens (strain ATCC 13124 / DSM 756 / JCM 1290 / NCIMB 6125 / NCTC 8237 / Type A): nanE (Q0TUP9)
- Clostridium perfringens (strain SM101 / Type A): nanE (Q0SWI9)
- Corynebacterium glutamicum (strain ATCC 13032 / DSM 20300 / JCM 1318 / BCRC 11384 / CCUG 27702 / LMG 3730 / NBRC 12168 / NCIMB 10025 / NRRL B-2784 / 534): nanE (Q8NMD0)
- Corynebacterium glutamicum (strain R): nanE (A4QH48)
- Cutibacterium acnes (strain DSM 16379 / KPA171202) (Propionibacterium acnes): nanE (Q6A6A0)
- Edwardsiella ictaluri (strain 93-146): nanE (C5B754)
- Enterobacter sp. (strain 638): nanE (A4WDW4)
- Enterococcus faecalis (strain ATCC 700802 / V583): nanE (Q8KU93)
- Escherichia coli (strain ATCC 8739 / DSM 1576 / NBRC 3972 / NCIMB 8545 / WDCM 00012 / Crooks): nanE (B1IQQ6)
- Escherichia coli (strain K12 / DH10B): nanE (B1XHJ6)
- Escherichia coli (strain K12 / MC4100 / BW2952): nanE (C4ZSW1)
- Escherichia coli (strain K12): nanE (P0A761)
- Escherichia coli (strain SE11): nanE (B6I1U1)
- Escherichia coli (strain SMS-3-5 / SECEC): nanE (B1LGI8)
- Escherichia coli O127:H6 (strain E2348/69 / EPEC): nanE (B7UJV6)
- Escherichia coli O139:H28 (strain E24377A / ETEC): nanE (A7ZSB6)
- Escherichia coli O157:H7: nanE (Q8X9G9)
- Escherichia coli O157:H7 (strain EC4115 / EHEC): nanE (B5YSV0)
- Escherichia coli O17:K52:H18 (strain UMN026 / ExPEC): nanE (B7NDK1)
- Escherichia coli O1:K1 / APEC: nanE (A1AGB7)
- Escherichia coli O45:K1 (strain S88 / ExPEC): nanE (B7MBY5)
- Escherichia coli O6:H1 (strain CFT073 / ATCC 700928 / UPEC): nanE (P0A762)
- Escherichia coli O6:K15:H31 (strain 536 / UPEC): nanE (Q0TCP3)
- Escherichia coli O7:K1 (strain IAI39 / ExPEC): nanE (B7NKT4)
- Escherichia coli O8 (strain IAI1): nanE (B7M0T5)
- Escherichia coli O9:H4 (strain HS): nanE (A8A533)
- Escherichia fergusonii (strain ATCC 35469 / DSM 13698 / CCUG 18766 / IAM 14443 / JCM 21226 / LMG 7866 / NBRC 102419 / NCTC 12128 / CDC 0568-73): nanE (B7LRJ1)
- Fusobacterium nucleatum subsp. nucleatum (strain ATCC 25586 / DSM 15643 / BCRC 10681 / CIP 101130 / JCM 8532 / KCTC 2640 / LMG 13131 / VPI 4355): nanE (Q8RDN5)
- Glaesserella parasuis serovar 5 (strain SH0165) (Haemophilus parasuis): nanE (B8F667)
- Haemophilus ducreyi (strain 35000HP / ATCC 700724): nanE (Q7VKN0)
- Haemophilus influenzae (strain ATCC 51907 / DSM 11121 / KW20 / Rd): nanE (P71340)
- Klebsiella aerogenes (Enterobacter aerogenes): nanE (Q939I2)
- Klebsiella pneumoniae subsp. pneumoniae (strain ATCC 700721 / MGH 78578): nanE (A6TEN5)
- Klebsiella variicola (strain 342) (Klebsiella pneumoniae): nanE (B5XSS5)
- Lactiplantibacillus plantarum (strain ATCC BAA-793 / NCIMB 8826 / WCFS1) (Lactobacillus plantarum): nanE (P59441)
- Lactobacillus gasseri (strain ATCC 33323 / DSM 20243 / BCRC 14619 / CIP 102991 / JCM 1131 / KCTC 3163 / NCIMB 11718 / NCTC 13722 / AM63): nanE (Q040Z7)
- Lactobacillus johnsonii (strain CNCM I-12250 / La1 / NCC 533): nanE (Q74HT0)
- Lactococcus lactis subsp. cremoris (strain MG1363): nanE (A2RKU2)
- Lactococcus lactis subsp. cremoris (strain SK11): nanE (Q02YU5)
- Lactococcus lactis subsp. lactis (strain IL1403) (Streptococcus lactis): nanE (Q9CGC2)
- Latilactobacillus sakei subsp. sakei (strain 23K) (Lactobacillus sakei subsp. sakei): nanE (Q38V36)
- Listeria innocua serovar 6a (strain ATCC BAA-680 / CLIP 11262): nanE (Q926V7)
- Listeria monocytogenes serotype 4a (strain HCC23): nanE (B8DD13)
- Listeria monocytogenes serotype 4b (strain CLIP80459): nanE (C1L0D5)
- Listeria monocytogenes serotype 4b (strain F2365): nanE (Q71VW2)
- Listeria monocytogenes serovar 1/2a (strain ATCC BAA-679 / EGD-e): nanE (Q8Y3N4)
- Listeria welshimeri serovar 6b (strain ATCC 35897 / DSM 20650 / CCUG 15529 / CIP 8149 / NCTC 11857 / SLCC 5334 / V8): nanE (A0AMC4)
- Malacoplasma penetrans (strain HF-2) (Mycoplasma penetrans): nanE (Q8EWM9)
- Mycoplasma capricolum subsp. capricolum (strain California kid / ATCC 27343 / NCTC 10154): nanE (Q2SS69)
- Mycoplasma mycoides subsp. mycoides SC (strain CCUG 32753 / NCTC 10114 / PG1): nanE (Q6MT55)
- Mycoplasmopsis pulmonis (strain UAB CTIP) (Mycoplasma pulmonis): nanE (Q98QJ8)
- Oceanobacillus iheyensis (strain DSM 14371 / CIP 107618 / JCM 11309 / KCTC 3954 / HTE831): nanE (Q8EMP6)
- Pasteurella multocida (strain Pm70): nanE (Q9L6B4)
- Pediococcus pentosaceus (strain ATCC 25745 / CCUG 21536 / LMG 10740 / 183-1w): nanE (Q03HR3)
- Photobacterium profundum (strain SS9): nanE (Q6LPV5)
- Proteus mirabilis (strain HI4320): nanE (B4EZY9)
- Salmonella agona (strain SL483): nanE (B5F7J7)
- Salmonella arizonae (strain ATCC BAA-731 / CDC346-86 / RSK2980): nanE (A9MNY8)
- Salmonella paratyphi A (strain ATCC 9150 / SARB42): nanE1 (Q5PG85), nanE2 (Q5PLF1)
- Salmonella paratyphi B (strain ATCC BAA-1250 / SPB7): nanE (A9N831)
- Salmonella typhi: nanE (P60668)
- Salmonella typhimurium (strain LT2 / SGSC1412 / ATCC 700720): nanE1 (P60631), nanE2 (Q8ZLQ7)
- Shigella boydii serotype 18 (strain CDC 3083-94 / BS512): nanE (B2U1W1)
- Shigella boydii serotype 4 (strain Sb227): nanE (Q31W92)
- Shigella dysenteriae serotype 1 (strain Sd197): nanE (Q32BB6)
- Shigella flexneri: nanE (P59442)
- Shigella flexneri serotype 5b (strain 8401): nanE (Q0T067)
- Shigella sonnei (strain Ss046): nanE (Q3YX25)
- Shouchella clausii (strain KSM-K16) (Alkalihalobacillus clausii): nanE (Q5WK54)
- Staphylococcus aureus (strain COL): nanE (Q5HJ50)
- Staphylococcus aureus (strain JH1): nanE (A6TYA2)
- Staphylococcus aureus (strain JH9): nanE (A5IPI5)
- Staphylococcus aureus (strain MRSA252): nanE (Q6GJZ8)
- Staphylococcus aureus (strain MSSA476): nanE (Q6GCF3)
- Staphylococcus aureus (strain MW2): nanE (Q8NYC4)
- Staphylococcus aureus (strain Mu3 / ATCC 700698): nanE (A7WXZ6)
- Staphylococcus aureus (strain Mu50 / ATCC 700699): nanE (P65516)
- Staphylococcus aureus (strain N315): nanE (P65517)
- Staphylococcus aureus (strain NCTC 8325 / PS 47): nanE (Q2G157)
- Staphylococcus aureus (strain Newman): nanE (A6QDV0)
- Staphylococcus aureus (strain USA300 / TCH1516): nanE (A8YZE2)
- Staphylococcus aureus (strain USA300): nanE (Q2FJU6)
- Staphylococcus aureus (strain bovine RF122 / ET3-1): nanE (Q2YVA8)
- Staphylococcus carnosus (strain TM300): nanE (B9DIJ5)
- Staphylococcus haemolyticus (strain JCSC1435): nanE (Q4L9T7)
- Staphylococcus saprophyticus subsp. saprophyticus (strain ATCC 15305 / DSM 20229 / NCIMB 8711 / NCTC 7292 / S-41): nanE (Q4A094)
- Streptococcus agalactiae serotype III (strain NEM316): nanE (P65518)
- Streptococcus agalactiae serotype Ia (strain ATCC 27591 / A909 / CDC SS700): nanE (Q3K3Z4)
- Streptococcus agalactiae serotype V (strain ATCC BAA-611 / 2603 V/R): nanE (P65519)
- Streptococcus gordonii (strain Challis / ATCC 35105 / BCRC 15272 / CH1 / DL1 / V288): nanE (A8AUI0)
- Streptococcus pneumoniae (strain 70585): nanE (C1C8S3)
- Streptococcus pneumoniae (strain ATCC BAA-255 / R6): nanE1 (Q8DPF0), nanE2 (P65521)
- Streptococcus pneumoniae (strain Taiwan19F-14): nanE (C1CSU8)
- Streptococcus pneumoniae serotype 4 (strain ATCC BAA-334 / TIGR4): nanE1 (Q97Q95), nanE2 (P65520)
- Streptococcus pyogenes serotype M1: nanE (P65522)
- Streptococcus pyogenes serotype M12 (strain MGAS2096): nanE (Q1JDM7)
- Streptococcus pyogenes serotype M12 (strain MGAS9429): nanE (Q1JNJ8)
- Streptococcus pyogenes serotype M18 (strain MGAS8232): nanE (P65523)
- Streptococcus pyogenes serotype M2 (strain MGAS10270): nanE (Q1JIP7)
- Streptococcus pyogenes serotype M28 (strain MGAS6180): nanE (Q48VD6)
- Streptococcus pyogenes serotype M3 (strain ATCC BAA-595 / MGAS315): nanE (P0DC68)
- Streptococcus pyogenes serotype M3 (strain SSI-1): nanE (P0DC69)
- Streptococcus pyogenes serotype M4 (strain MGAS10750): nanE (Q1J8K5)
- Streptococcus pyogenes serotype M49 (strain NZ131): nanE (B5XJP1)
- Streptococcus pyogenes serotype M5 (strain Manfredo): nanE (A2RCG2)
- Streptococcus pyogenes serotype M6 (strain ATCC BAA-946 / MGAS10394): nanE (Q5XDY5)
- Streptococcus sanguinis (strain SK36): nanE (A3CK30)
- Streptococcus suis: nanE (P0CB52)
- Streptococcus suis (strain 05ZYH33): nanE (A4VW79)
- Streptococcus suis (strain P1/7): nanE (C5VXY0)
- Streptococcus uberis (strain ATCC BAA-854 / 0140J): nanE (B9DVU8)
- Synechococcus elongatus (strain ATCC 33912 / PCC 7942 / FACHB-805) (Anacystis nidulans R2): nanE (Q31KC5)
- Synechococcus sp. (strain ATCC 27144 / PCC 6301 / SAUG 1402/1) (Anacystis nidulans): nanE (Q5N1J0)
- Thermosynechococcus vestitus (strain NIES-2133 / IAM M-273 / BP-1): nanE (Q8DGQ5)
- Vibrio cholerae serotype O1 (strain ATCC 39315 / El Tor Inaba N16961): nanE (Q9KR62)
- Vibrio cholerae serotype O1 (strain ATCC 39541 / Classical Ogawa 395 / O395): nanE (A5F7B9)
- Vibrio cholerae serotype O1 (strain M66-2): nanE (C3LNA0)
- Vibrio vulnificus (strain CMCP6): nanE (Q8D613)
- Vibrio vulnificus (strain YJ016): nanE (Q7MD32)
- Yersinia pestis: nanE (Q8ZCG8)
- Yersinia pestis (strain Pestoides F): nanE (A4TMJ5)
- Yersinia pestis bv. Antiqua (strain Antiqua): nanE (Q1C5U6)
- Yersinia pestis bv. Antiqua (strain Nepal516): nanE (Q1CJY8)
- Yersinia pseudotuberculosis serotype I (strain IP32953): nanE (Q668J7)
- Yersinia pseudotuberculosis serotype IB (strain PB1/+): nanE (B2K948)
- Yersinia pseudotuberculosis serotype O:1b (strain IP 31758): nanE (A7FG95)
- Yersinia pseudotuberculosis serotype O:3 (strain YPIII): nanE (B1JFV9)
